MMDD and its principal active constituent, OP-D, alleviate pulmonary fibrosis through targeting lung fibroblasts
Maimendong decoction and its active ingredient, ophiopogonin D, alleviate bleomycin-induced pulmonary fibrosis by regulating the behavior of lung fibroblasts. Mingjie Yang, et al. Chin Med. 2025;20(NA). PMC12395696, F9

MMDD and its principal active constituent, OP-D, alleviate pulmonary fibrosis through targeting lung fibroblasts. Both MMDD and OP-D exhibit anti-fibrotic properties by inhibiting the TGF-β signaling pathway, reducing fibroblast proliferation, and inducing ferroptosis, while suppression of FTH1 expression is recognized as a critical target

Possible Homo sapiens genes, matched automatically to the figure's text: SMAD2, SMAD3, GPX4, SLC7A11
Possible Mus musculus genes, matched automatically to the figure's text: Smad2, Smad3, Gpx4, Slc7a11
